# MEF2B (myocyte enhancer factor 2B)

Organism: Homo sapiens
Source: CollecTRI2
Regulator class: DNA-binding transcription factor
Content: signed links from curated resources and from text mining of abstracts (ExTRI2); counts in brackets are statements of an increase or a decrease

Activated targets (14):
- FOXP1 (forkhead box P1): ExTRI2; PMID 29122756
- MYC (MYC proto-oncogene, bHLH transcription factor): ExTRI2; PMID 26245647, 26229090
- JUN (Jun proto-oncogene, AP-1 transcription factor subunit): GOA; PMID 7760790
- VIM (vimentin): ExTRI2; PMID 22302709
- MYH11 (myosin heavy chain 11): GEREDB; PMID 9430690
- LMO2 (LIM domain only 2): ExTRI2; PMID 25769544
- SOST (sclerostin): ExTRI2, NTNU Curated (2 up, 0 down); PMID 21890009
- NOX1 (NADPH oxidase 1): ExTRI2, GEREDB (5 up, 0 down); PMID 18638447, 17822438, 25550204
- MYBL1 (MYB proto-oncogene like 1): ExTRI2; PMID 25769544
- DDIAS (DNA damage induced apoptosis suppressor): ExTRI2 (4 up, 0 down); PMID 27412911, 28079882
- MME (membrane metalloendopeptidase): ExTRI2; PMID 30446717
- BCL6 (BCL6 transcription repressor): ExTRI2, TRRUST (5 up, 0 down); PMID 23974956, 30446717, 29309299, 25769544, 37205448, 26229090, 33232656
- CALD1 (caldesmon 1): ExTRI2; PMID 22302709
- MEF2C (myocyte enhancer factor 2C): ExTRI2; PMID 26245647, 9443808

Repressed targets (1):
- FN1 (fibronectin 1): ExTRI2; PMID 26245647, 22302709

Targets with no sign in the literature, given a positive sign by the database's default rules (8):
- CARD11 (caspase recruitment domain family member 11): ExTRI2; PMID 26245647
- CAV1 (caveolin 1): ExTRI2; PMID 26245647
- CDH13 (cadherin 13): ExTRI2; PMID 26245647
- ITGA5 (integrin subunit alpha 5): ExTRI2; PMID 26245647
- NDRG1 (N-myc downstream regulated 1): ExTRI2; PMID 26245647
- RHOB (ras homolog family member B): ExTRI2; PMID 26245647
- RHOD (ras homolog family member D): ExTRI2; PMID 26245647
- TGFB1 (transforming growth factor beta 1): ExTRI2; PMID 26245647
